HPV E6 to extrinsic apoptotic pathway
KEGG network element N00351, Homo sapiens
Type: Pathogen

## Definition
E6 -| FADD

## Steps
(1) E6 (Alphapapillomavirus protein E6) inhibits FADD.

## Perturbants
  K21807 (E6)  E6; HPV protein E6

## Genes
  FADD; Fas associated via death domain (GeneID 8772)

## Network maps
  Human papillomavirus (HPV) (nt06166)

## Pathways
  Human papillomavirus infection (hsa05165)

## Diseases
  Cervical cancer (H00030)

## References
  Garnett TO and Duerksen-Hughes PJ. Modulation of apoptosis by human papillomavirus (HPV) oncoproteins. Arch Virol 151:2321-35 (2006) doi:10.1007/s00705-006-0821-0
  Filippova M et al. The human papillomavirus 16 E6 protein binds to Fas-associated death domain and protects cells from Fas-triggered apoptosis. J Biol Chem 279:25729-44 (2004) doi:10.1074/jbc.M401172200
